One subsystem of Jerby2010_Liver_Metabolism (BioModels MODEL1009150002), a genome-scale metabolic model of an unnamed organism: 4 reactions and 3 genes.

1. mesaconate--CoA ligase (ADP-forming), mitochondrial
   ATP + CoA + Mesaconate ⇌ ADP + Mesaconyl-CoA + Phosphate  (mitochondrion)
   Genes: 8802.1 and 8803.1

2. mesaconate--CoA ligase (GDP-forming)
   CoA + GTP + Mesaconate ⇌ GDP + Mesaconyl-CoA + Phosphate  (mitochondrion)
   Genes: 8802.1 and 8801.1

3. Itaconate--CoA ligase (GDP-forming), mitochondrial, EC 6.2.1.4
   CoA + GTP + Itaconate ⇌ GDP + Itaconyl-CoA + Phosphate  (mitochondrion)
   Genes: 8802.1 and 8801.1

4. Itaconate--CoA ligase (ADP-forming), mitochondrial, EC 6.2.1.5
   ATP + CoA + Itaconate ⇌ ADP + Itaconyl-CoA + Phosphate  (mitochondrion)
   Genes: 8802.1 and 8803.1

Genes: 8802.1, 8803.1, 8801.1

Subsystem: C5-Branched dibasic acid metabolism